Caption: Design and workflow for integrative analysis combining germline with somatic mutation information using gene expression data. RNA-seq read count data and somatic information were downloaded from The Cancer Genome Atlas (TCGA) via the Genomics Data Commons. Germline mutation information was manually curated from GWAS studies. Limma (R) package was used for the discovery of differentially expressed (DE) mutated and nonmutated genes. Ingenuity Pathway Analysis (IPA) was used for functional analysis and discovery of molecular networks and biological pathways enriched for germline and somatic mutations.
Paper: Interactions between Germline and Somatic Mutated Genes in Aggressive Prostate Cancer. Tarun Karthik Kumar Mamidi, et al. Prostate Cancer. 2019;2019:4047680. PMC6441536, F1
Pathway figure: Design and workflow for integrative analysis combining germline with somatic mutation information using gene expression data
